Automatic matches of the figure's words to Homo sapiens gene names (unchecked): NLRP3, RIPK1, CXCL11, CXCL2, RIPK3, MLKL, HMGB1, TLR4, MYD88, ICAM1

Caption: Cisplatin uptake via renal tubular transporters (CTR1, OATs, OCT2) initiates a cascade of inflammatory and cell death signaling. It induces the release of chemokines CXCL1 and CXCL2, promoting neutrophil infiltration and the expression of pro-inflammatory cytokines such as TNF-a and IL-1ß, along with adhesion molecule ICAM-1. Simultaneously, cisplatin activates the NLRP3 inflammasome and the RIPK1-RIPK3-MLKL axis, triggering necroptosis in tubular cells. This process leads to the extracellular release of HMGB 1 and other DAMPs, which engage the TLR4-MYD88-NF-kB pathway in immune cells, forming a positive feedback loop that further amplifies renal inflammation. This integrated network links chemokine signaling, regulated necrosis, and innate immune activation, contributing to cisplatin-induced nephrotoxicity
Paper: Inflammation: The Pathological Axis of Cisplatin-Induced Renal Injury. Ping Tian, et al. J Inflamm Res. 2026;19(NA). PMC13007954, F1
Pathway figure: Cisplatin uptake via renal tubular transporters (CTR1, OATs, OCT2) initiates a cascade of inflammatory and cell death signaling
